A human signalling or metabolic network element (an asterisk marks a variant)

Definition
PRKN* // MAO -> DOPAL

Steps
(1) PRKN* has lost its interaction with MAO (MAOA, MAOB).
(2) MAO leads to DOPAL (3, 4-Dihydroxyphenylacetaldehyde).

Variants
  5071v1 (PRKN*)  PRKN mutation

Metabolites
  3,4-Dihydroxyphenylacetaldehyde (C04043)

Genes
  PRKN; parkin RBR E3 ubiquitin protein ligase (GeneID 5071)
  MAOA; monoamine oxidase A (GeneID 4128)
  MAOB; monoamine oxidase B (GeneID 4129)

Name of this network: Mutation-inactivated PRKN to DOPAL generation
KEGG network element N01039, Homo sapiens
Type: Variant

Network maps
  Dopamine and serotonin metabolism (nt06028)
  Parkinson disease (nt06463)

Pathways
  Parkinson disease (hsa05012)

Diseases
  Parkinson disease (H00057)

References
  Itier JM et al. Parkin gene inactivation alters behaviour and dopamine neurotransmission in the mouse. Hum Mol Genet 12:2277-91 (2003) doi:10.1093/hmg/ddg239
  Casarejos MJ et al. Differential effects of l-DOPA on monoamine metabolism, cell survival and glutathione production in midbrain neuronal-enriched cultures from parkin knockout and wild-type mice. J Neurochem 94:1005-14 (2005) doi:10.1111/j.1471-4159.2005.03249.x
  Naoi M et al. Modulation of monoamine oxidase (MAO) expression in neuropsychiatric disorders: genetic and environmental factors involved in type A MAO expression. J Neural Transm (Vienna) 123:91-106 (2016) doi:10.1007/s00702-014-1362-4
  Jesko H et al. The interplay between parkin and alpha-synuclein; possible implications for the pathogenesis of Parkinson's disease. Acta Neurobiol Exp (Wars) 79:276-289 (2019)
